Drug: Orvepitant (USAN/INN)
KEGG drug D09650

Properties
* Formula: C31H35F7N4O2
* Exact mass: 628.2648
* Mol weight: 628.62

Efficacy
* Antianxiety, Antidepressant, Neurokinin NK1 antagonist

Targets
* TACR1 (NK1R)

Pathways of the targets
* Neuroactive ligand-receptor interaction (hsa04080)

Classification
* Target-based classification of drugs > G Protein-coupled receptors > Rhodopsin family > Tachykinin > TACR1 (NK1R)

Comment
* Treatment of depression, anxiety and insomnia
* Chemical structure group: DG01315

Cross-references
* CAS: 579475-18-6
* PubChem: 124490390
* LigandBox: D09650
